Lipopolysaccharide Biosynthesis Recycling in Escherichia coli BW2952
Subsystem of iBWG_1329, a genome-scale metabolic model of Escherichia coli BW2952. It holds 2 reactions and 6 genes.

- Periplasmic lipid A binding protein + 1' Phosphoethanolamin lipidIVa -> 1' Phosphoethanolamin lipidIVa in the periplasm. Phosphoethanolamine lipid IVa transport via vector periplasm to extracellular, encoded by (BWG_RS16045 and BWG_RS21950 and BWG_RS21955) or (BWG_RS16045 and BWG_RS21950 and BWG_RS21955 and BWG_RS16035).
- 1' Phosphoethanolamin lipidIVa [periplasm] -> Periplasmic lipid A binding protein [periplasm] + 1' Phosphoethanolamin lipidIVa [extracellular space]. Phosphoethanolamine lipid IVa transport via vector periplasm to extracellular, encoded by BWG_RS00280 and BWG_RS02860.